Ortholog: two-component system, LytTR family, response regulator LytT
KEGG ortholog K07705
Symbol: lytT, lytR

Pathways
- Two-component system (map02020)

Functional classification
- KEGG Orthology (KO) > Brite Hierarchies > Protein families: signaling and cellular processes > Two-component system
- Two-component system > LytTR family > LysS-LysR

Genes in model organisms
- Bacillus subtilis subsp. subtilis 168: lytT

Cross-references
- COG: COG3279
- GO: 0000156

References
- Brunskill EW and Bayles KW. Identification and molecular characterization of a putative regulatory locus that affects autolysis in Staphylococcus aureus. J Bacteriol 178:611-8 (1996) PMID:8550490
- Chatfield CH et al. The putative autolysin regulator LytR in Streptococcus mutans plays a role in cell division and is growth-phase regulated. Microbiology 151:625-31 (2005) doi:10.1099/mic.0.27604-0
